Organism: Streptococcus mitis B6
Source: RegPrecise 3
Regulator type: RNA regulatory element
Size: 4 genes in 1 operons
Method: comparative genomics reconstruction; positions are relative to the first gene's start codon

Regulated operons:
- SP_0565-rimL-SP_0567-valS. Element: ATAGAGCCATTAGAG... at -243 (score 55.8). Genes: SP_0565 (smi_0386): Conserved protein/domain typically associated with flavoprotein oxygenases, DIM6/NTAB family, putative; rimL (smi_0387): Acetyltransferase (EC 2.3.1.-); SP_0567 (smi_0388): Shikimate kinase; valS (smi_0389): Valyl-tRNA synthetase (EC 6.1.1.9).

Regulon: T-box(Val) regulon
Biological process: Amino acid metabolism
Effector: Val-tRNA
Regulator family: RF00230
Regulog: T-box(Val) - Streptococcaceae
